Regulated entity: MPZL1
Type: protein
Organism: Homo sapiens
Identifier: O95297
Protein name: Myelin protein zero-like protein 1

Curated causal relations that act on it:
SRC (Proto-oncogene tyrosine-protein kinase Src) up-regulates MPZL1 by phosphorylation at Tyr241 (SHQGPVIyAQLDHSG), Tyr263 (NKSESVVyADIRKN).
  Evidence (PMID 11751924; Homo sapiens): Indeed, our studies indicated that cross-linking of pzr by cona lead to activation of c-src, which may be responsible for phosphorylation of pzr and possibly other proteins. Phosphorylation of pzr in turn recruits shp-2, which by itself is an essential signal transducertyrosine residues 241 and 263 embedded in the itims are responsible for the tyrosine phosphorylation of pzr

PTPN11 (Tyrosine-protein phosphatase non-receptor type 11) down-regulates MPZL1 by dephosphorylation at Tyr263 (NKSESVVyADIRKN).
  Evidence (PMID 10681522; Homo sapiens): In vitro, tyrosine-phosphorylated pzr was efficiently dephosphorylated by the full-length form of shp-2 but not by its sh2 domain-truncated form. The coexisting binding and dephosphorylation of pzr by shp-2 may function to terminate signal transduction initiated by pzr and shp-2 and to set a threshold for the signal transduction to be initiated.